DUMP biosynthesis in Candida glabrata (strain ATCC 2001 / BCRC 20586 / JCM 3761 / NBRC 0622 / NRRL Y-65 / CBS 138) (Yeast) (Nakaseomyces glabratus)

Class: Pyrimidine metabolism

Sub-pathway: dUMP from dCTP (dUTP route)
Step 2 of 2: Deoxyuridine 5'-triphosphate nucleotidohydrolase, gene DUT1 (CAGL0L09581g), UniProt Q6FKQ6, EC 3.6.1.23
  dUTP + H2O => dUMP + diphosphate + H(+) [RHEA:10248]
  Cofactors: Mg(2+)
  Function: Involved in nucleotide metabolism via production of dUMP, the immediate precursor of thymidine nucleotides, and decreases the intracellular concentration of dUTP so that uracil cannot be incorporated into DNA.
